Inhibition, Bile Salt Export Pump (ABCB11) leads to Bile accumulation, Pathological condition
Key event relationship 927, AOP-Wiki
Upstream event: Inhibition, Bile Salt Export Pump (ABCB11)
Downstream event: Bile accumulation, Pathological condition

Part of:
- Cholestatic Liver Injury induced by Inhibition of the Bile Salt Export Pump (ABCB11) (AOP 27)